Reactions of a pathway with the enzymes measured for them
1. trans,trans-Farnesyl diphosphate <-> Diphosphate + Pentalenene
2. 10 H+ + 11 NADPH + S-Adenosyl-L-methionine + Acetyl-CoA + 8 Malonyl-CoA <-> 6 H2O + 11 NADP+ + 9 Coenzyme A + 8 CO2 + S-Adenosyl-L-homocysteine + Dihydromonacolin L

Pathway: Biosynthesis of various secondary metabolites - part 1 (SABIO-RK).